RAPGEF2 (Rap guanine nucleotide exchange factor (GEF) 2)
Signalling relations curated in SPIKE. Organism: Homo sapiens.

- Member of: RASGEFs (family); GEFs (family)
- Upstream: ATM regulates (effect not stated) RAPGEF2 by phosphorylation [Matsuoka 2007, PMID 17525332]
- Interacts with: YWHAZ [PMID 15161933]; KIF5B (Y2H) [PMID 20936779]; KIF5A (Y2H) [PMID 20936779]; MOB4 (Y2H) [PMID 20936779]; MAGI2 (IP) [PMID 10548487]; PHB2 (Y2H) [PMID 17145710]; ATP8 (Y2H) [PMID 20936779]; SIL1 (IP) [PMID 17353931]; HSPA1A (Y2H) [PMID 20936779]